hsa-miR-605-5p
Organism: Homo sapiens
Identifier: MIMAT0003273

Regulation collected from pathway and interaction resources:
1. TP53 (Cellular tumor antigen p53) induces transcription of hsa-miR-605-5p [TransmiR; PMID 27216701]